MNXR131824: reaction in the MetaNetX namespace

Reaction: diphosphate (MNXM11) + Alanyl-AMP (MNXM166923) = ATP (MNXM3) + alanine (MNXM733981)
Not balanced or not checked.
Compounds:
- diphosphate (MNXM11; chebi:33019), HO7P2, charge -3, SMILES [H]OP(=O)([O-])OP(=O)([O-])[O-]
- Alanyl-AMP (MNXM166923; sabiorkM:28519)
- ATP (MNXM3; chebi:30616), C10H12N5O13P3, charge -4, SMILES NC1=NC=NC2=C1N=CN2[C@@H]1O[C@H](COP(=O)([O-])OP(=O)([O-])OP(=O)([O-])[O-])[C@@H](O)[C@H]1O
- alanine (MNXM733981; chebi:16449), C3H7NO2, charge 0, SMILES CC(N)C(=O)O
EC numbers: 6.1.1.15 (proline--tRNA ligase); 6.2.1.n2 (amino acid--[acyl-carrier-protein] ligase)

The same reaction in each source database:
- SABIO-RK 13187: ATP + Alanine = Diphosphate + Alanyl-AMP
